Zeb1 (zinc finger E-box binding homeobox 1)
Mus musculus, TRRUST v2

Content: regulatory links found by sentence-based text mining and checked by hand

Activated targets (1):
- Mitf (melanogenesis associated transcription factor): PMID 19515996

Repressed targets (5):
- Pkp3 (plakophilin 3): PMID 17391671
- Tgfb1 (transforming growth factor, beta 1): PMID 21389977
- Cdh1 (cadherin 1): PMID 17655524
- Mia (MIA SH3 domain containing): PMID 12133909
- Il2 (interleukin 2): PMID 11893416, 10567522

Targets reported both ways (1):
- Trp73 (transformation related protein 73): PMID 20807817, 11713281, 16007124

Targets, direction not stated (7):
- Ccng2 (cyclin G2): PMID 11559567
- Cd4 (CD4 antigen): PMID 10567522
- Gata3 (GATA binding protein 3): PMID 10567522
- Itga4 (integrin alpha 4): PMID 10567522
- Itga7 (integrin alpha 7): PMID 16129691
- Rbl2 (RB transcriptional corepressor like 2): PMID 11559567
- St3gal5 (ST3 beta-galactoside alpha-2,3-sialyltransferase 5): PMID 25643708
